doxorubicin biosynthesis (MetaCyc pathway)

1 reaction in ModelSEED biochemistry, ordered through shared intermediates.

1. NADPH + O2 + H+ + Daunomycin => H2O + NADP + Adriamycin
  daunorubicin,NADPH:oxygen oxidoreductase (hydroxylating), rxn39755

Classes: Antibiotic Biosynthesis; Secondary Metabolite Biosynthesis